prostaglandin G3 (cpd37410) in ModelSEED biochemistry

formula C20H29O6, charge -1; SMILES CC/C=C\C[C@@H](/C=C/[C@@H]1[C@@H](C/C=C\CCCC(=O)[O-])[C@@H]2C[C@H]1OO2)OO; InChIKey LRRNKTJTXRCNJX-SAMSIYEGSA-M

Synonyms: (5Z)-7-{(1R,4S,5R,6R)-6-[(1E,3S,,5Z)-3-hydroperoxyocta-1,5-dien-1-yl]-2,3-dioxabicyclo[2.2.1]heptan-5-yl}hept-5-enoate; (5Z,9S,11R,13E,15S,17Z)-15-hydroperoxy-9,11-epidioxyprosta-5,13,17-trienoate

ChEBI 133133

Formed in:
- 2 O2 + Eicosapentaenoic acid => prostaglandin G3 (rxn52959)
Consumed in:
- 2 H+ + Donor-H2 + prostaglandin G3 <=> H2O + Sulfur-Acceptors + prostaglandin H3 (rxn52960)